Ubiquinone and other terpenoid-quinone biosynthesis in Saccharomyces cerevisiae S288C
Subsystem of yeast-GEM, a genome-scale metabolic model of Saccharomyces cerevisiae S288C, version 9.1.1. It holds 12 reactions and 12 genes.

1. 3-hexaprenyl-4,5-dihydroxybenzoate hydroxylase (r_0043)
   3-hexaprenyl-4-hydroxybenzoic acid + 0.5 oxygen -> 3-hexaprenyl-4,5-dihydroxybenzoic acid  (cytoplasm)
   Genes: YAH1 or ARH1
   Evidence: PMID 15792955
   KEGG R06865; MetaNetX MNXR110601

2. 4-hydroxybenzoate formation (r_0070)
   4-hydroxybenzoyl-CoA + H2O -> 4-hydroxybenzoate + CoA + H+  (mitochondrion)
   Evidence: PMID 11583838
   KEGG R01301; MetaNetX MNXR95011

3. hydroxybenzoate octaprenyltransferase (r_0555), EC 2.5.1.39
   4-hydroxybenzoate + hexaprenyl diphosphate -> 3-hexaprenyl-4-hydroxybenzoic acid + diphosphate  (mitochondrion)
   Genes: COQ2
   KEGG R05616; MetaNetX MNXR100569

4. geranylgeranyltranstransferase (r_0461)
   geranylgeranyl diphosphate + isopentenyl diphosphate -> diphosphate + pentaprenyl diphosphate  (cytoplasm)
   Evidence: PMID 15792955
   KEGG R07475; MetaNetX MNXR100137

5. S-adenosyl-L-methionine:3-hexaprenyl-4,5-dihydroxylate O-methyltransferase (r_0985), EC 1.14.13.-, 2.1.1.114, 2.1.1.201, 2.1.1.64, 2.7.-.-
   3-hexaprenyl-4,5-dihydroxybenzoic acid + S-adenosyl-L-methionine -> 3-hexaprenyl-4-hydroxy-5-methoxybenzoic acid + H+ + S-adenosyl-L-homocysteine  (mitochondrion)
   Genes: COQ4 and COQ6 and COQ9 and COQ5 and COQ3 and CAT5
   Evidence: PMID 15792955
   KEGG R04711; MetaNetX MNXR94862

6. 3-hexaprenyl-4-hydroxy-5-methoxybenzoate decarboxylase (r_0044)
   3-hexaprenyl-4-hydroxy-5-methoxybenzoic acid + H+ -> 2-hexaprenyl-6-methoxyphenol + CO2  (mitochondrion)
   Genes: PAD1 and FDC1
   Evidence: PMID 15792955
   KEGG R06866; MetaNetX MNXR94901

7. 2-hexaprenyl-6-methoxyphenol monooxygenase (r_0022), EC 1.14.13.-, 2.1.1.114, 2.1.1.201, 2.1.1.64, 2.7.-.-
   2-hexaprenyl-6-methoxyphenol + oxygen -> 2-hexaprenyl-6-methoxy-1,4-benzoquinone + H2O  (mitochondrion)
   Genes: COQ4 and COQ6 and COQ9 and COQ5 and COQ3 and CAT5
   Evidence: PMID 15792955
   KEGG R04982; MetaNetX MNXR109268

8. 2-hexaprenyl-6-methoxy-1,4-benzoquinone methyltransferase (r_0021), EC 1.14.13.-, 2.1.1.114, 2.1.1.201, 2.1.1.64, 2.7.-.-
   2-hexaprenyl-6-methoxy-1,4-benzoquinone + S-adenosyl-L-methionine -> 2-hexaprenyl-6-methoxy-3-methyl-1,4-benzoquinone + H+ + S-adenosyl-L-homocysteine  (mitochondrion)
   Genes: COQ4 and COQ6 and COQ9 and COQ5 and COQ3 and CAT5
   Evidence: PMID 15792955
   KEGG R04983; MetaNetX MNXR109269

9. quinone oxidoreductase (r_0963), EC 1.14.13.-, 2.1.1.114, 2.1.1.201, 2.1.1.64, 2.7.-.-
   2-hexaprenyl-6-methoxy-3-methyl-1,4-benzoquinone + H+ + NADH + oxygen -> 2-hexaprenyl-5-hydroxy-6-methoxy-3-methyl-1,4-benzoquinone + H2O + NAD  (mitochondrion)
   Genes: COQ4 and COQ6 and COQ9 and COQ5 and COQ3 and CAT5

10. hexaprenyldihydroxybenzoate methyltransferase (r_0532), EC 1.14.13.-, 2.1.1.114, 2.1.1.201, 2.1.1.64, 2.7.-.-
   2-hexaprenyl-5-hydroxy-6-methoxy-3-methyl-1,4-benzoquinone + H+ + S-adenosyl-L-methionine -> S-adenosyl-L-homocysteine + ubiquinol-6  (mitochondrion)
   Genes: COQ4 and COQ6 and COQ9 and COQ5 and COQ3 and CAT5

11. chorismate pyruvate lyase (r_1685)
   chorismate -> 4-hydroxybenzoate + pyruvate  (cytoplasm)
   KEGG R01302; MetaNetX MNXR96711

12. NADPH2:quinone oxidoreductase (r_4158), EC 1.6.5.5
   H+ + NADPH + 2 quinone <-> NADP(+) + 2 1,4-benzosemiquinone  (cytoplasm)
   Genes: ZTA1
   KEGG R02364; MetaNetX MNXR107466
   Note: added after new annotation (PR #142)